MLLT10
Organism: Homo sapiens
Identifier: P55197
Protein name: Protein AF-10

Regulation collected from pathway and interaction resources:
ATM (Serine-protein kinase ATM) acts on MLLT10 [SPIKE; PMID 17525332]
Signalling regulators without a cited paper, each inhibits MLLT10: FCER2 [Wang]
Signalling regulators without a cited paper, each activates MLLT10: FSTL3 [Wang]
CTNNB1 (Catenin beta-1) induces transcription of MLLT10 [TFactS; PMID 15979100]
FOXP3 (Forkhead box protein P3) regulates transcription of MLLT10 [HTRIdb; PMID 20554955]
HIF1A (Hypoxia-inducible factor 1-alpha) regulates transcription of MLLT10 [HTRIdb; PMID 19828020]
Binding partners, no direction known: CTNNB1 [DIP, HINT, IntAct; PMID 21103407, 20203130]; DOT1L [BioGRID, HINT, HPRD, IntAct; PMID 15851025, 31527241, 20203130, 21103407, 26496610, 33993518]; MLLT1 [HINT, HPRD, Lit-BM-17; PMID 15856011, 20203130, 20431927]; MLLT10 [HINT, HPRD; PMID 26439302, 29563185, 33993518, 10860745]; SS18 [HPRD, Lit-BM-17; PMID 11423977]

Intercellular roles and location: intracellular, transmembrane